FN3KRP (Homo sapiens): relations recorded in Comparative Toxicogenomics Database
Pathway Commons computed the links between genes from records about chemicals. Many just mean that two genes share a chemical or a treatment in the cited papers.

FN3KRP has its expression controlled by FGF2 [PMID 37664457].
FN3KRP has its state changed by AQP7 [PMID 11972053, 32406909]; AQP9 [PMID 11972053, 19341753, 32406909]; AS3MT [PMID 28537708, 32406909]; CTSL [PMID 23968587, 32406909]; GSTO1 [PMID 16930657, 32406909]; PNP [PMID 12928150, 19248796, 32406909]; SLCO1B1 [PMID 16479312, 32406909].
FN3KRP is affected by 4,4'-sulfonyldiphenol [PMID 34186270]; Arsenic Trioxide [PMID 25555879]; L-ascorbic acid [PMID 25555879]; Resveratrol [PMID 23557933]; acrolein [PMID 32699268]; alpha-pinene [PMID 32699268]; aristolochic acid A [PMID 33212167]; arsenite(3-) [PMID 32406909]; benzo[a]pyrene [PMID 27901495]; bisphenol A [PMID 30903817, 33376534, 34186270]; cadmium atom [PMID 35301059]; cisplatin [PMID 27594783]; copper(II) sulfate [PMID 19549813]; cyclosporin A [PMID 25562108]; ivermectin [PMID 32959892]; menadione [PMID 20044591]; methyl methanesulfonate [PMID 23649840]; methylmercury chloride [PMID 28001369]; ozone [PMID 32699268]; paracetamol [PMID 22230336]; sodium arsenite [PMID 34032870]; temozolomide [PMID 31758290]; volatile organic compound [PMID 32699268].
FN3KRP is in a complex with G3BP1.